(9Z,12Z,15Z,18Z,21Z)-3-oxotetracosapentaenoyl-CoA + NADPH + H(+) = (3R)-hydroxy-(9Z,12Z,15Z,18Z,21Z)-tetracosapentaenoyl-CoA + NADP(+)
Rhea reaction RHEA:39471

Left side:
- (9Z,12Z,15Z,18Z,21Z)-3-oxotetracosapentaenoyl-CoA [(9Z,12Z,15Z,18Z,21Z)-3-oxotetracosapentaenoyl-CoA(4−)]: CHEBI:73871; formula C45H66N7O18P3S, charge -4; SMILES CC/C=C\C/C=C\C/C=C\C/C=C\C/C=C\CCCCCC(=O)CC(=O)SCCNC(=O)CCNC(=O)[C@H](O)C(C)(C)COP(=O)([O-])OP(=O)([O-])OC[C@H]1O[C@@H](n2cnc3c(N)ncnc32)[C@H](O)[C@@H]1OP(=O)([O-])[O-]
- NADPH [NADPH(4−)]: CHEBI:57783; formula C21H26N7O17P3, charge -4; SMILES NC(=O)C1=CN([C@@H]2O[C@H](COP(=O)([O-])OP(=O)([O-])OC[C@H]3O[C@@H](n4cnc5c(N)ncnc54)[C@H](OP(=O)([O-])[O-])[C@@H]3O)[C@@H](O)[C@H]2O)C=CC1
- H(+) [hydron]: CHEBI:15378; formula H, charge 1; SMILES [H+]
Right side:
- (3R)-hydroxy-(9Z,12Z,15Z,18Z,21Z)-tetracosapentaenoyl-CoA [(3R,9Z,12Z,15Z,18Z,21Z)-3-hydroxytetracosapentaenoyl-CoA(4−)]: CHEBI:76462; formula C45H68N7O18P3S, charge -4; SMILES CC/C=C\C/C=C\C/C=C\C/C=C\C/C=C\CCCCC[C@@H](O)CC(=O)SCCNC(=O)CCNC(=O)[C@H](O)C(C)(C)COP(=O)([O-])OP(=O)([O-])OC[C@H]1O[C@@H](n2cnc3c(N)ncnc32)[C@H](O)[C@@H]1OP(=O)([O-])[O-]
- NADP(+) [NADP(3−)]: CHEBI:58349; formula C21H25N7O17P3, charge -3; SMILES NC(=O)c1ccc[n+]([C@@H]2O[C@H](COP(=O)([O-])OP(=O)([O-])OC[C@H]3O[C@@H](n4cnc5c(N)ncnc54)[C@H](OP(=O)([O-])[O-])[C@@H]3O)[C@@H](O)[C@H]2O)c1
Reaction SMILES (left to right): CC/C=C\C/C=C\C/C=C\C/C=C\C/C=C\CCCCCC(=O)CC(=O)SCCNC(=O)CCNC(=O)[C@H](O)C(C)(C)COP(=O)([O-])OP(=O)([O-])OC[C@H]1O[C@@H](N2C=NC3=C2N=CN=C3N)[C@H](O)[C@@H]1OP(=O)([O-])[O-].NC(=O)C1=CN([C@@H]2O[C@H](COP(=O)([O-])OP(=O)([O-])OC[C@H]3O[C@@H](N4C=NC5=C4N=CN=C5N)[C@H](OP(=O)([O-])[O-])[C@@H]3O)[C@@H](O)[C@H]2O)C=CC1.[H+]>>CC/C=C\C/C=C\C/C=C\C/C=C\C/C=C\CCCCC[C@@H](O)CC(=O)SCCNC(=O)CCNC(=O)[C@H](O)C(C)(C)COP(=O)([O-])OP(=O)([O-])OC[C@H]1O[C@@H](N2C=NC3=C2N=CN=C3N)[C@H](O)[C@@H]1OP(=O)([O-])[O-].NC(=O)C1=CC=C[N+]([C@@H]2O[C@H](COP(=O)([O-])OP(=O)([O-])OC[C@H]3O[C@@H](N4C=NC5=C4N=CN=C5N)[C@H](OP(=O)([O-])[O-])[C@@H]3O)[C@@H](O)[C@H]2O)=C1
Status: approved, chemically balanced.
Gene Ontology function: GO:0018454 acetoacetyl-CoA reductase activity
Specific form of: a very-long-chain (3R)-3-hydroxyacyl-CoA + NADP(+) = a very-long-chain 3-oxoacyl-CoA + NADPH + H(+) (RHEA:48680)

Literature: PMID:12482854
